Thiamine diphosphate biosynthesis in Roseiflexus sp. (strain RS-1)

Class: Cofactor biosynthesis

Sub-pathway: 4-methyl-5-(2-phosphoethyl)-thiazole from 5-(2-hydroxyethyl)-4-methylthiazole
Step 1 of 1: Hydroxyethylthiazole kinase, gene thiM (RoseRS_1926), UniProt A5UUL2, EC 2.7.1.50
  5-(2-hydroxyethyl)-4-methylthiazole + ATP = 4-methyl-5-(2-phosphooxyethyl)-thiazole + ADP + H(+) [RHEA:24212]
  Cofactors: Mg(2+)
  Function: Catalyzes the phosphorylation of the hydroxyl group of 4-methyl-5-beta-hydroxyethylthiazole (THZ).
  Evidence for the pathway: by sequence model

Sub-pathway: thiamine phosphate from 4-amino-2-methyl-5-diphosphomethylpyrimidine and 4-methyl-5-(2-phosphoethyl)-thiazole
Step 1 of 1: Thiamine-phosphate synthase, gene thiE (RoseRS_1927), UniProt A5UUL3, EC 2.5.1.3
  2-[(2R,5Z)-2-carboxy-4-methylthiazol-5(2H)-ylidene]ethyl phosphate + 4-amino-2-methyl-5-(diphosphooxymethyl)pyrimidine + 2 H(+) = thiamine phosphate + CO2 + diphosphate [RHEA:47844]
  2-(2-carboxy-4-methylthiazol-5-yl)ethyl phosphate + 4-amino-2-methyl-5-(diphosphooxymethyl)pyrimidine + 2 H(+) = thiamine phosphate + CO2 + diphosphate [RHEA:47848]
  4-methyl-5-(2-phosphooxyethyl)-thiazole + 4-amino-2-methyl-5-(diphosphooxymethyl)pyrimidine + H(+) = thiamine phosphate + diphosphate [RHEA:22328]
  Cofactors: Mg(2+)
  Evidence for the pathway: by sequence model
